Organism: Homo sapiens

Ligands in cell-cell communication lists:
CRISP3 (Cysteine-rich secretory protein 3): listed by CellTalkDB, LIANA consensus, NicheNet v2; PMID 15461460

Receptor: A1BG
Protein name: Alpha-1B-glycoprotein